ZFP3 (ZFP3 zinc finger protein)
Homo sapiens, CollecTRI2

Regulator class: DNA-binding transcription factor
Content: signed links from curated resources and from text mining of abstracts (ExTRI2); counts in brackets are statements of an increase or a decrease

Targets with no sign in the literature, given a positive sign by the database's default rules (5):
- ATP1B2 (ATPase Na+/K+ transporting subunit beta 2): ExTRI2; PMID 1699290
- CCNB1 (cyclin B1): ExTRI2; PMID 36801676
- KPNA2 (karyopherin subunit alpha 2): ExTRI2; PMID 36801676
- MRPL3 (mitochondrial ribosomal protein L3): ExTRI2; PMID 36801676
- NET1 (neuroepithelial cell transforming 1): ExTRI2; PMID 36801676
